Multi-functional roles of forkhead box protein O in skin aging and diseases
The multi-functional roles of forkhead box protein O in skin aging and diseases. Kyoung Mi Moon, et al. Redox Biol. 2021 Oct;46:102101. PMC8385202, F3

Negative roles of FoxO1 in wound healing. (a) When normal skin is injured, increased expression of FGF2, ADIPOQ, and notch1 induces inactivation of FoxO1 by phosphorylation of ERK/AKT signaling pathway, leading to the epithelialization and migration of keratinocyte at wound healing. (b) In the case of keloid skin, reduced expression of FGF2, ADIPOQ, and notch1 decreased phosphorylation of AKT and ERK followed by increase activation of FoxO1. An increase of FoxO1 produces hyperplasia of abnormal keratinocyte proliferation and abnormal collagen. therefore, FoxO1 induces an extreme scar formation. (c) In diabetic wound healing, FoxO1 nuclear localization inhibits keratinocyte migration by upregulating SERPINB2 and CCL20 transcription.

Possible Homo sapiens genes, matched automatically to the figure's text: ADIPOQ, NOTCH1, CCL20, SERPINB2
